Organism: Homo sapiens
Category: Metabolite Pathway / Drug Metabolism

Reactions and transport:
1. Trandolapril => Trandolaprilat
2. Transport: Trandolaprilat => Trandolaprilat [Extracellular Space]

Regulation:
Inhibition (-): Trandolaprilat Inhibition of ACE; Angiotensin-converting enzyme (ACE) [Extracellular Space]; Trandolaprilat [Extracellular Space]

Linked pathways:
Trandolaprilat Inhibition of ACE

Proteins:
Angiotensin-converting enzyme (ACE, P12821)

Metabolites:
Trandolapril; Trandolaprilat

Description:
Trandolapril (trade name: Mavik) belongs to the class of drugs known as angiotensin-converting enzyme (ACE) inhibitors and is used primarily to lower high blood pressure (hypertension). This drug can also be used in the treatment of congestive heart failure and type II diabetes. Trandolapril is a prodrug which, following oral administration, undergoes biotransformation in vivo into its active form trandolaprilat via cleavage of its ester group by the liver. Angiotensin-converting enzyme (ACE) is a component of the body's renin–angiotensin–aldosterone system (RAAS) and cleaves inactive angiotensin I into the active vasoconstrictor angiotensin II. ACE (or kininase II) also degrades the potent vasodilator bradykinin. Consequently, ACE inhibitors decrease angiotensin II concentrations and increase bradykinin concentrations resulting in blood vessel dilation and thereby lowering blood pressure.

References:
PMID 7525196, PMID 1649623, PMID 10769174, PMID 10969042

Pathway: Trandolapril Metabolism Pathway (SMP0000599, PW000575)